Text mining of the figure suggests these Homo sapiens genes: CREB3L1, AKT1, BCL2, AKT2, AKT3

Caption: . Schematic representation of the DNA hypermethylation of CREB3L1 and Bcl-2, associated with mitochondrial-mediated apoptosis via PI3K/Akt signaling pathway induced by low-dose SiNPs.
Paper: DNA Hypermethylation of CREB3L1 and Bcl-2 Associated with the Mitochondrial-Mediated Apoptosis via PI3K/Akt Pathway in Human BEAS-2B Cells Exposure to Silica Nanoparticles. Yang Zou, et al. PLoS One. 2016;11(6):e0158475. PMC4928798, Fig 8
Pathway figure: DNA Hypermethylation of CREB3L1 and Bcl-2 Associated with the Mitochondrial-Mediated Apoptosis via PI3K/Akt Pathway in Human BEAS-2B Cells Exposure to Silica Nanoparticles
